Candidate Homo sapiens genes, from OCR of the figure and alias matching: ATR, CDC45

Caption: Model for the induction of apoptosis in cells lacking CHK1 function during replication stress. In normal cells DNA replication fork stress generates ssDNA as a result of uncoupling of replication and helicase complexes. RPA coated ssDNA triggers activation of the ATR-CHK1 pathway to enhance survival by suppressing origin firing and apoptosis and stimulating S-phase checkpoints and HR-dependent replication fork restart. Our results indicate that CHK1 is also required for the loading of the PP4 protein phosphatase complex onto chromatin to control phosphorylation of RPA2. When CHK1 is inhibited or depleted, cells fail to trigger S-phase checkpoints or fork restart and fail to load the PP4 complex onto chromatin. Cells lose control of CDC45-dependent origin firing leading to the accumulation of RPA-coated ssDNA and enhanced activation of ATR. This together with the failure to load the PP4 protein phosphatase complex and activation of DNA-PK leads to extensive hyperphosphorylation of RPA2. Depletion of CDC45 substantially reduces ssDNA formation, RPA2 hyperphosphorylation, ATR activation, and apoptosis while suppression of RPA2 hyperphosphorylation alone reduces the level of apoptosis. While these data are consistent with the proposal that ssDNA formation driven by inappropriate firing of replication origins in the absence of CHK1 function commit cells to apoptosis through RPA2 hyperphosphorylation, it is also likely that other cellular responses to the high level of ssDNA may also contribute to the induction of apoptosis.
Paper: Extensive RPA2 hyperphosphorylation promotes apoptosis in response to DNA replication stress in CHK1 inhibited cells. Pedro Zuazua-Villar, et al. Nucleic Acids Res. 2015 Nov 16;43(20):9776-9787. PMC4787776, F7
Pathway figure: Model for the induction of apoptosis in cells lacking CHK1 function during replication stress
